MNXR198135: reaction in the MetaNetX namespace

Reaction: (2Z,4E)-2-hydroxyhexa-2,4-dienedioate + H(+) + catechol = 2-hydroxy-6-(2-hydroxyphenoxy)-6-oxo-cis,cis-hexa-2,4-dienoate + H2O
Mass and charge balanced.
Compounds:
- (2Z,4E)-2-hydroxyhexa-2,4-dienedioate (MNXM1371231; chebi:28080), C6H4O5, charge -2, SMILES O=C([O-])/C=C/C=C(\O)C(=O)[O-]
- H(+) (MNXM1; mnx:PROTON), H, charge 1, SMILES [H+]
- catechol (MNXM731896; chebi:18135), C6H6O2, charge 0, SMILES OC1=CC=CC=C1O
- 2-hydroxy-6-(2-hydroxyphenoxy)-6-oxo-cis,cis-hexa-2,4-dienoate (MNXM3463; chebi:19327), C12H9O6, charge -1, SMILES O=C(/C=C\C=C(\O)C(=O)[O-])OC1=CC=CC=C1O
- H2O (WATER; mnx:WATER), H2O, charge 0, SMILES [H]O[H]
EC numbers: 3.7.1

The same reaction in each source database:
- MetaCyc R605-RXN: 2-hydroxy-6-(2-hydroxyphenoxy)-6-oxo-cis,cis-hexa-2,4-dienoate + H2O => (2Z,4E)-2-hydroxyhexa-2,4-dienedioate + catechol + H+
- Rhea 42480: 2-hydroxy-6-(2-hydroxyphenoxy)-6-oxo-cis,cis-hexa-2,4-dienoate + H2O = (2Z,4E)-2-hydroxyhexa-2,4-dienedioate + catechol + H(+)
